Reaction: 1,2-Diacyl-sn-glycerol(20:5(5Z,8Z,11Z,14Z,17Z)/20:5(5Z,8Z,11Z,14Z,17Z)) (MNXM1091561) + Phosphatidylcholine(20:5(5Z,8Z,11Z,14Z,17Z)/22:6(4Z,7Z,10Z,13Z,16Z,19Z)) (MNXM1093807) = 1-20:5(5Z,8Z,11Z,14Z,17Z)-2-lysophosphatidylcholine (MNXM1091654) + Triacylglycerol (20:5(5Z,8Z,11Z,14Z,17Z)/20:5(5Z,8Z,11Z,14Z,17Z)/22:6(4Z,7Z,10Z,13Z,16Z,19Z)) (MNXM1094233)
Not balanced or not checked.

The same reaction in each source database:
- BiGG: 1-20:5(5Z,8Z,11Z,14Z,17Z)-2-lysophosphatidylcholine + Triacylglycerol (20:5(5Z,8Z,11Z,14Z,17Z)/20:5(5Z,8Z,11Z,14Z,17Z)/22:6(4Z,7Z,10Z,13Z,16Z,19Z)) = 1,2-Diacyl-sn-glycerol(20:5(5Z,8Z,11Z,14Z,17Z)/20:5(5Z,8Z,11Z,14Z,17Z)) + Phosphatidylcholine(20:5(5Z,8Z,11Z,14Z,17Z)/22:6(4Z,7Z,10Z,13Z,16Z,19Z))

Names: Phospholipid: diacylglycerol acyltransferase (20:5(5Z,8Z,11Z,14Z,17Z)/20:5(5Z,8Z,11Z,14Z,17Z)/22:6(4Z,7Z,10Z,13Z,16Z,19Z))

Source identifiers: BiGG PLDAGAT_EPA_EPA_DHA_PC_6_c
MetaNetX MNXR161105
